2,3',4,4',5-pentachlorobiphenyl
Rattus norvegicus, Comparative Toxicogenomics Database, MeSH C070055

2,3',4,4',5-pentachlorobiphenyl results in increased expression of mRNA:
- Ahrr, Aldh3a1, Tiparp (PMID 29738842)
- Icam1, Il6, Tnf (PMID 26519956)
- Atg9a, Myh9 (PMID 32895711)
- Cyp1a1, Cyp1b1 (PMID 25654323)
- Dapk2, Prkd1 (PMID 31020377)

2,3',4,4',5-pentachlorobiphenyl results in increased expression of protein:
- Atg9a, Becn1, Orai1, Stim1 (PMID 32895711)
- Icam1, Il6, Tnf (PMID 26519956)
- Cyp1a1 (PMID 25654323)
- Dapk2 (PMID 31020377)
- Tshb (PMID 36450500)

2,3',4,4',5-pentachlorobiphenyl results in decreased expression of mRNA:
- Atp5f1e, Atp5me, Cox17, Ndufb3, Uqcrc2 (PMID 36450500)
- Pik3c3, Tubb3 (PMID 31020377)

2,3',4,4',5-pentachlorobiphenyl results in decreased expression of protein:
- Ocln, Tjp1 (PMID 20299304)
- Slc5a5 (PMID 26519956)
- Sqstm1 (PMID 32895711)
- Tubb3 (PMID 31020377)

2,3',4,4',5-pentachlorobiphenyl results in increased phosphorylation of protein:
- Pik3c3, Prkd1 (PMID 31020377)
- Mapk8 (PMID 36450500)

2,3',4,4',5-pentachlorobiphenyl results in increased activity of protein:
- Ahr (PMID 25654323)
- Cyp1a1 (PMID 18493746)

2,3',4,4',5-pentachlorobiphenyl results in decreased activity of protein:
- Cyp1a2 (PMID 15659567)

2,3',4,4',5-pentachlorobiphenyl affects the expression of protein:
- Dapk2 (PMID 31020377)

2,3',4,4',5-pentachlorobiphenyl affects the expression of mRNA:
- Prkd1 (PMID 31020377)

Interactions in context:
- [2,5,2',5'-tetrachlorobiphenyl co-treated with 2,2',3,5',6-pentachlorobiphenyl co-treated with 2,4,5,2',5'-pentachlorobiphenyl co-treated with 2,3,3',4',6-pentachlorobiphenyl co-treated with 2,3',4,4',5-pentachlorobiphenyl co-treated with 2,2',3',4,4',5-hexachlorobiphenyl co-treated with 2,4,5,2',4',5'-hexachlorobiphenyl] results in increased expression of ABCC3 mRNA (PMID 29142165)
- 2,3',4,4',5-pentachlorobiphenyl binds to and results in increased activity of AHR protein (PMID 12850102)
- 1-(2-(3-(4-methoxyphenyl)propoxy)-4-methoxyphenylethyl)-1H-imidazole inhibits the reaction [2,3',4,4',5-pentachlorobiphenyl results in increased expression of ATG9A protein] (PMID 32895711)
- 1-(2-(3-(4-methoxyphenyl)propoxy)-4-methoxyphenylethyl)-1H-imidazole inhibits the reaction [2,3',4,4',5-pentachlorobiphenyl results in increased expression of BECN1 protein] (PMID 32895711)
- 2,3',4,4',5-pentachlorobiphenyl inhibits the reaction [Tetrachlorodibenzodioxin results in increased activity of CYP1A1 protein] (PMID 18493746)
- [3,4,5,3',4'-pentachlorobiphenyl co-treated with 2,3',4,4',5-pentachlorobiphenyl] results in increased activity of CYP1A1 protein (PMID 17342196)
- CYP1A1 protein results in increased metabolism of 2,3',4,4',5-pentachlorobiphenyl (PMID 27208082)
- [3,4,5,3',4'-pentachlorobiphenyl co-treated with 2,3',4,4',5-pentachlorobiphenyl] results in increased activity of CYP1A2 protein (PMID 17342196)
- [3,4,5,3',4'-pentachlorobiphenyl co-treated with 2,3',4,4',5-pentachlorobiphenyl] results in increased activity of CYP2B1 protein (PMID 17342196)
- CYP2B1 protein results in increased metabolism of 2,3',4,4',5-pentachlorobiphenyl (PMID 27208082)
- 1-(2-(3-(4-methoxyphenyl)propoxy)-4-methoxyphenylethyl)-1H-imidazole inhibits the reaction [2,3',4,4',5-pentachlorobiphenyl results in increased expression of DAPK2 protein] (PMID 32895711)
- 2,3',4,4',5-pentachlorobiphenyl promotes the reaction [TUBB3 protein binds to DAPK2 protein] (PMID 31020377)
- DAPK2 protein affects the reaction [2,3',4,4',5-pentachlorobiphenyl results in increased phosphorylation of PIK3C3 protein] (PMID 31020377)
- DAPK2 protein affects the reaction [2,3',4,4',5-pentachlorobiphenyl results in increased phosphorylation of PRKD1 protein] (PMID 31020377)
- TUBB3 protein promotes the reaction [2,3',4,4',5-pentachlorobiphenyl results in increased expression of DAPK2 protein] (PMID 31020377)
- alpha-naphthoflavone inhibits the reaction [2,3',4,4',5-pentachlorobiphenyl results in increased expression of ICAM1 mRNA] (PMID 26519956)
- MAPK8 affects the reaction [2,3',4,4',5-pentachlorobiphenyl results in increased expression of ICAM1 mRNA] (PMID 26519956)
- MAPK9 affects the reaction [2,3',4,4',5-pentachlorobiphenyl results in increased expression of ICAM1 mRNA] (PMID 26519956)
- alpha-naphthoflavone inhibits the reaction [2,3',4,4',5-pentachlorobiphenyl results in increased expression of IL6 mRNA] (PMID 26519956)
- MAPK8 affects the reaction [2,3',4,4',5-pentachlorobiphenyl results in increased expression of IL6 mRNA] (PMID 26519956)
- MAPK9 affects the reaction [2,3',4,4',5-pentachlorobiphenyl results in increased expression of IL6 mRNA] (PMID 26519956)
- 1-(2-(3-(4-methoxyphenyl)propoxy)-4-methoxyphenylethyl)-1H-imidazole inhibits the reaction [2,3',4,4',5-pentachlorobiphenyl results in increased expression of ORAI1 protein] (PMID 32895711)
- PRKD1 protein affects the reaction [2,3',4,4',5-pentachlorobiphenyl results in increased phosphorylation of PIK3C3 protein] (PMID 31020377)
- TUBB3 protein promotes the reaction [2,3',4,4',5-pentachlorobiphenyl results in increased phosphorylation of PIK3C3 protein] (PMID 31020377)
- TUBB3 protein promotes the reaction [2,3',4,4',5-pentachlorobiphenyl results in increased phosphorylation of PRKD1 protein] (PMID 31020377)
- alpha-naphthoflavone inhibits the reaction [2,3',4,4',5-pentachlorobiphenyl results in decreased expression of SLC5A5 protein] (PMID 26519956)
- [2,5,2',5'-tetrachlorobiphenyl co-treated with 2,2',3,5',6-pentachlorobiphenyl co-treated with 2,4,5,2',5'-pentachlorobiphenyl co-treated with 2,3,3',4',6-pentachlorobiphenyl co-treated with 2,3',4,4',5-pentachlorobiphenyl co-treated with 2,2',3',4,4',5-hexachlorobiphenyl co-treated with 2,4,5,2',4',5'-hexachlorobiphenyl] results in increased expression of SLC7A5 mRNA (PMID 29142165)
- [2,5,2',5'-tetrachlorobiphenyl co-treated with 2,2',3,5',6-pentachlorobiphenyl co-treated with 2,4,5,2',5'-pentachlorobiphenyl co-treated with 2,3,3',4',6-pentachlorobiphenyl co-treated with 2,3',4,4',5-pentachlorobiphenyl co-treated with 2,2',3',4,4',5-hexachlorobiphenyl co-treated with 2,4,5,2',4',5'-hexachlorobiphenyl] results in increased expression of SLCO1A2 mRNA (PMID 29142165)
- 1-(2-(3-(4-methoxyphenyl)propoxy)-4-methoxyphenylethyl)-1H-imidazole inhibits the reaction [2,3',4,4',5-pentachlorobiphenyl results in decreased expression of SQSTM1 protein] (PMID 32895711)
- 1-(2-(3-(4-methoxyphenyl)propoxy)-4-methoxyphenylethyl)-1H-imidazole inhibits the reaction [2,3',4,4',5-pentachlorobiphenyl results in increased expression of STIM1 protein] (PMID 32895711)
- 1-(2-(3-(4-methoxyphenyl)propoxy)-4-methoxyphenylethyl)-1H-imidazole promotes the reaction [2,3',4,4',5-pentachlorobiphenyl results in decreased expression of TUBB3 protein] (PMID 32895711)

Effects on cell and tissue processes:
- [2,3',4,4',5-pentachlorobiphenyl results in increased activation of store-operated calcium channel activity] which results in increased autophagy, in Thyroid Gland, Cell Line (PMID 32895711)
- 2,3',4,4',5-pentachlorobiphenyl results in increased autophagosome assembly, in Thyroid Gland (PMID 31020377)
- 2,3',4,4',5-pentachlorobiphenyl results in increased autophagy, in Thyroid Gland, Cell Line (PMID 31020377)
- 2,3',4,4',5-pentachlorobiphenyl results in increased cellular response to 2,3,7,8-tetrachlorodibenzodioxine, in Hepatocytes, Cell Line, Tumor (PMID 26022396)
- [2,3',4,4',5-pentachlorobiphenyl results in increased cellular response to 2,3,7,8-tetrachlorodibenzodioxine] which results in increased positive regulation of transcription from RNA polymerase II promoter involved in cellular response to chemical stimulus, in Hepatocytes, Cell Line, Tumor (PMID 26022396)
- 2,3',4,4',5-pentachlorobiphenyl results in increased cellular response to organic cyclic compound, in Hepatocytes, Cell Line, Tumor (PMID 26022396)
- [2,3',4,4',5-pentachlorobiphenyl results in increased cellular response to organic cyclic compound] which results in increased positive regulation of transcription from RNA polymerase II promoter involved in cellular response to chemical stimulus, in Hepatocytes, Cell Line, Tumor (PMID 26022396)
- 2,3',4,4',5-pentachlorobiphenyl results in increased leukocyte migration involved in inflammatory response, in Thyroid Gland (PMID 36450500)
- 2,3',4,4',5-pentachlorobiphenyl results in decreased mitochondrion organization, in Thyroid Gland, Mitochondria (PMID 36450500)
- [2,3',4,4',5-pentachlorobiphenyl results in increased positive regulation of JNK cascade] which results in increased positive regulation of cytokine production involved in inflammatory response, in Thyroid Gland (PMID 26519956)
- 2,3',4,4',5-pentachlorobiphenyl results in increased positive regulation of JNK cascade, in Thyroid Gland, Cell Line (PMID 26519956)
- 2,3',4,4',5-pentachlorobiphenyl results in increased positive regulation of JNK cascade, in Thyroid Gland (PMID 26519956)
- 2,3',4,4',5-pentachlorobiphenyl affects reactive oxygen species metabolic process, in Thyroid Gland (PMID 36450500)
- 2,3',4,4',5-pentachlorobiphenyl affects reactive oxygen species metabolic process, in Thyroid Gland, Cell Line (PMID 36450500)
- [2,3',4,4',5-pentachlorobiphenyl affects reactive oxygen species metabolic process] which results in increased abundance of Reactive Oxygen Species, in Thyroid Gland (PMID 36450500)
- [2,3',4,4',5-pentachlorobiphenyl affects reactive oxygen species metabolic process] which results in increased abundance of Reactive Oxygen Species, in Thyroid Gland, Cell Line (PMID 36450500)
- 2,3',4,4',5-pentachlorobiphenyl affects thyroid hormone generation, in Serum (PMID 36450500)
- [2,3',4,4',5-pentachlorobiphenyl affects thyroid hormone generation] which results in decreased abundance of Thyroxine, in Serum (PMID 36450500)
- [2,3',4,4',5-pentachlorobiphenyl affects thyroid hormone generation] which results in decreased abundance of Triiodothyronine, in Serum (PMID 36450500)
